# hha toxicity modulator TomB
KEGG ortholog K19162
Symbol: tomB

Functional classification
* KEGG Orthology (KO) > Brite Hierarchies > Protein families: signaling and cellular processes > Prokaryotic defense system
* Prokaryotic defense system > Toxin-antitoxin system (TA system) > Type VII TA system > Hha-TomB

Genes in model organisms
* Escherichia coli K-12 MG1655: tomB

References
* Barrios AF et al. Hha, YbaJ, and OmpA regulate Escherichia coli K12 biofilm formation and conjugation plasmids abolish motility. Biotechnol Bioeng 93:188-200 (2006) doi:10.1002/bit.20681
